ACBD5: pathway-derived functional interactions
Reactome functional interaction network. Organism: Homo sapiens.

ACBD5 is functionally linked, without direction, to [same complex, shared input] PEX19, PEX3.